Pathway figure: Diagrammatic scheme depicting targeted p53 pathway-related genes by upregulated miRNAs in prostate tumor cells
Paper: Identification of microRNA signature and potential pathway targets in prostate cancer. Ahmed A Moustafa, et al. Exp Biol Med (Maywood). 2017 Mar;242(5):536-546. PMC5367651, F3
Possible Homo sapiens genes, matched automatically to the figure's text: ATM, BID, PMAIP1, BBC3, CYCS, CASP9, PERP, ZMAT3, IGF1, PTEN, MDM2

Caption: Diagrammatic scheme depicting targeted p53 pathway-related genes by upregulated miRNAs in prostate tumor cells. An integrated in silico and computational prediction databases (DIANA-micro T-CDS, miRBase, and TargetScan) were employed as described in “Materials and methods” section to predict potential targets of a subset of highly upregulated miRNAs (>2-fold) in prostate tumors. DIANA-miRPath “miRPath v2.0” was used to construct potential miRNA interactions in modulating p53 pathway-related genes. (A color version of this figure is available in the online journal.)
